EC 3.4.18.1: cathepsin X (BRENDA) (part 1 of 3)
Reaction: Release of C-terminal amino acid residues with broad specificity, but lacks action on C-terminal proline. Shows weak endopeptidase activity
Class: Hydrolases > Acting on peptide bonds (peptidases) > Cysteine-type carboxypeptidases
Synonyms: cathepsin B2, cathepsin IV, acid carboxypeptidase, lysosomal carboxypeptidase B, cathepsin Z, cysteine-type carboxypeptidase, cathepsin X, CATX, CTPZ, CTSZ, PoCtX, CTSX, mopre, cathepsin P

Protein:
- Homo sapiens, Bos taurus, Rattus norvegicus, Mus musculus, Fasciola gigantica [Edge 1998, Afroz 1976, Ninjoor 1974, De Lumen 1973, Distelmaier 1972, Otto 1975, Klemencic 2000, Guncar 2000, Kos 2005, Obermajer 2006, Nไgler 2006, Krueger 2005, Wendt 2007, Obermajer 2008, Jevnikar 2009, Naegler 2010, Obermajer 2009c, Sevenich 2010, Chantree 2012, Bhutani 2012, Pislar 2014]
- male wistar rat; Rattus norvegicus [Leichsenring 2008]
- patients infected with Helicobacter pylori; Homo sapiens [Krueger 2009]
- wild-type C57BL/6 mice, Alzheimer's double disease mice, and amyotrophic lateral sclerosis SOD1-G93A mice; Mus musculus [Wendt 2007]
- wild-type and CTSB-deficient female and male mice; Mus musculus [Vasiljeva 2006]
- CTPZ (Q58HG7) (CTPZ; gene CTPZ); Cyprinus carpio [Kao 2008]
- CTSZ (P05689) (gene CTSZ); Bos taurus [Bettegowda 2008]
- CTSZ (Q9UBR2); Homo sapiens [Devanathan 2005, Nyfeler 2007, Lechner 2006, Nyfeler 2006, Kos 2009, Obermajer 2009a, Obermajer 2009b, Staudt 2010, Zhao 2016, Mitrovic 2017, Pecar Fonovic 2015]
- CTSZ (Q9UBR2) (gene CTSZ, South African coloured population in metropolitan Cape Town, South Africa); Homo sapiens [Cooke 2008]
- Ctsz (Q9WUU7); Mus musculus [Pislar 2017]
- CtX (G1JRK2); Patiria pectinifera [Bak 2013]
- Q58HF4; Paralichthys olivaceus [Ahn 2008]

Reaction and mechanism:
- Release of C-terminal amino acid residues with broad specificity, but lacks action on C-terminal proline. Shows weak endopeptidase activity (the catalytic triad is formed by Cys84, His233, and Asn254); Cyprinus carpio [Kao 2008]

Natural substrates and products:
- CATX is an important player in the spinal mechanisms involved in chronic pain induction and maintenance; Rattus norvegicus [Leichsenring 2008]
- CATX is widely expressed in the brain and is implicated in several neurological conditions such as Alzheimer's disease, amyotrophic lateral sclerosis and age-related inflammation; Rattus norvegicus [Leichsenring 2008]
- active cathepsin X mediates the function of beta2 integrin receptors during cell adhesion. It could also be involved in other processes associated with beta2 integrin receptors such as phagocytosis and T cell activation; Homo sapiens [Obermajer 2006]
- cathepsin X acts as a monocarboxypepidase and has a strict positional and narrower substrate specificity relative to the other human cathepsins; Homo sapiens [Kos 2009]
- cathepsin X binds to the membrane lectin endoplasmic reticulum Golgi intermediate compartment protein-53, ERGIC-53, involving the soluble luminal interaction partner multiple coagulation factor deficiency protein 2, MCFD2, which form a cargo receptor complex in the early secretory pathway, but is dispensable for enzyme binding, overview; Homo sapiens [Nyfeler 2006]
- cathepsin X is an important regulator of LFA-1 activity, and cathepsin X-upregulated Jurkat T cells exhibit increased homotypic aggregation, cathepsin X induces polarized migration-associated morphology in Jurkat T cells, overview; Homo sapiens [Obermajer 2009a]
- cathepsin X plays a role not only in the chronic inflammation of gastric mucosa but also in the tumourigenesis of gastric cancer; Homo sapiens [Krueger 2005]
- cathespin X is involved in phagocytosis and regulation of immune response, not involved in degradation of extracellular matrix, a proteolytic event leading to tumor cell invasion and metastasis; Homo sapiens [Kos 2005]
- co-localization of alpha or gamma enolase and cathepsin X. Cathepsin X impairs survival and neuritogenesis of neuronal cells, e.g. it reduces PC12 cell survival and neuritogenesis; Homo sapiens [Obermajer 2009c]
- luminal protein-protein interactions between components of the cargo system in the endoplasmic reticulum for secretion of cargo proteins, e.g. cathepsin C or cathepsin Z, involve the cargo transport receptor ERGIC-53, i.e. endoplasmic reticulum-Golgi intermediate compartment protein of 53 kDa, with its luminal interaction partner MCFD2, i.e. multiple coagulation factor deficiency protein 2, MCFD2 is not required for the binding of cathepsin Z and cathepsin C to ERGIC-53 in vivo, overview; Homo sapiens [Nyfeler 2007]
- procathepsin X supports integrin alphavbeta3-dependent attachment and spreading of umbilical vein endothelial cells, overvie; Homo sapiens [Lechner 2006]
- the enzyme is associated with plaques in Alzheimer patients, overview; Homo sapiens [Wendt 2007]
- the enzyme plays a role in immunity to pathogens including Mycobacterium tuberculosis, variation in the melanocortin 3 receptor and cathepsin Z genes play a role in the pathogenesis of tuberculosis in West African populations; Homo sapiens [Cooke 2008]
- the enzyme stimulates macrophage antigen-1 receptor-dependent adhesion and phagocytosis via interaction with integrin beta2 subunit. It plays a role in regulating lymphocyte proliferation via Mac-1 and the other b2 integrin receptor, lymphocyte function-associated antigen-1. Cathepsin X has been shown to suppress proliferation of peripheral blood mononuclear cells, by activation of Mac-1, known as a suppressive factor for lymphocyte proliferation, co-localization of cathepsin X and LFA-1 enhances lymphocyte proliferation, overview; Homo sapiens [Obermajer 2008]
- alpha-enolase + H2O -> ? (cathepsin X cleaves the C-terminal dipeptide of alpha- and gamma-enolase abolishing their neurotrophic activity); Homo sapiens [Obermajer 2009c]
- bradykinin + H2O -> ? (the peptide is converted from a bradykinin B2 receptor ligand to a bradykinin B1 receptor specific ligand); Homo sapiens [Naegler 2010]
- CXCL-12 + H2O -> ? (CXCL-12 is a physiological substrate for secreted cathepsin X); Homo sapiens [Staudt 2010]
- gamma-enolase + H2O -> ? (cathepsin X cleaves the C-terminal dipeptide of alpha- and gamma-enolase abolishing their neurotrophic activity); Homo sapiens [Obermajer 2009c]
- kallidin + H2O -> ? (the peptide is converted from a bradykinin B2 receptor ligand to a bradykinin B1 receptor specific ligand); Homo sapiens [Naegler 2010]
- lymphocyte function associated antigen-1 + H2O -> ? (cathepsin X cleaves the beta2 cytoplasmic tail of LFA-1 inducing the intermediate affinity form of LFA-1 and alpha-actinin-1 binding. Cleavage by cathepsin X of the amino acid residues S769, E768 and A767 from the C-terminal of the b2 cytoplasmic tail of LFA-1 promotes binding of the actin-binding protein a-actinin-1); Homo sapiens [Jevnikar 2009]
- profilin + H2O -> L-tyrosine + ? (cathepsin X cleaves profilin 1 C-terminal Tyr139 and influences clathrin-mediated endocytosis. Tyr139 is important for proper function of profilin 1 as a tumor suppressor. Cleaving off Tyr139 prevents the binding of clathrin, a poly-L-proline ligand involved in endocytosis); Homo sapiens [Pecar Fonovic 2015]
- profilin 1 + H2O -> ? (the molecular target of cathepsin X in tumor cells is profilin 1, a known tumor suppressor and regulator of actin cytoskeleton dynamics. Cathepsin X cleaves off the C-terminal Tyr139 of profilin 1, affecting binding of poly-L-proline ligands and, consequently, tumor cell migration and invasion. Tyr139 is important for proper function of profilin 1 as a tumor suppressor. Cleaving off Tyr139 prevents the binding of clathrin, a poly-L-proline ligand involved in endocytosis); Homo sapiens [Pecar Fonovic 2015]
- Proteins + H2O -> ?; Bos taurus [Afroz 1976]

Substrates and products:
- cathepsin X interacts with the membrane lectin endoplasmic reticulum Golgi intermediate compartment protein-53, ERGIC-53; Homo sapiens [Nyfeler 2006]
- direct interaction between the enzyme and integrin alphavbeta3, overview; Homo sapiens [Lechner 2006]
- in addition, enzyme shows cysteine endopeptidase activity degrading gelatin, IgG and type I collagen; Fasciola gigantica [Chantree 2012]
- luminal protein-protein interactions between components of the cargo system in the endoplasmic reticulum for secretion of cargo proteins, e.g. cathepsin C or cathepsin Z, involve the cargo transport receptor ERGIC-53, i.e. endoplasmic reticulum-Golgi intermediate compartment protein of 53 kDa, with its luminal interaction partner MCFD2, i.e. multiple coagulation factor deficiency protein 2, inactivation of ERGIC-53s lectin domain by the N156A point mutation selectively decreases the interaction of ERGIC-53 with its cargo proteins cathepsin Z and cathepsin C, whereas the N156A mutation does not affect ERGIC-53 oligomerization or its interaction with MCFD2, overview; Homo sapiens [Nyfeler 2007]
- no cleavage when Pro in the last or penultimate position; Bos taurus [Afroz 1976]
- the enzyme normally acts as a carboxymonopeptidase. The preference for Arg in the P1 position is so strong that cathepsin X cleaves substrates with Arg in antepenultimate position, acting also as a carboxypeptidase. A large hydrophobic residue such as Trp is preferred in the P1' position, although the enzyme cleaves all P1' residues investigated (Trp, Phe, Ala, Arg, Pro). The enzyme also cleaves the substrates with amide-blocked C-terminal carboxyl group with rates similar to that of the unblocked substrates; Homo sapiens [Klemencic 2000]
- (2,4-dinitrophenyl)-GFFGW + H2O -> (2,4-dinitrophenyl)-GFFG + L-Trp; Homo sapiens [Klemencic 2000]
- (2,4-dinitrophenyl)-GFFRW + H2O -> (2,4-dinitrophenyl)-GFFR + L-Trp; Homo sapiens [Klemencic 2000]
- (2,4-dinitrophenyl)-GFFW + H2O -> (2,4-dinitrophenyl)-GFF + L-Trp; Homo sapiens [Klemencic 2000]
- (2,4-dinitrophenyl)-GFRFW + H2O -> (2,4-dinitrophenyl)-GFR + L-Phe-L-Trp; Homo sapiens [Klemencic 2000]
- (2,4-dinitrophenyl)-GFRW + H2O -> (2,4-dinitrophenyl)-GFR + L-Trp; Homo sapiens [Klemencic 2000]
- (2,4-dinitrophenyl)-GRFFW + H2O -> (2,4-dinitrophenyl)-GRFF + L-Trp; Homo sapiens [Klemencic 2000]
- (2-aminobenzoyl)-FFF + H2O -> (2-aminobenzoyl)-FF + L-Phe; Homo sapiens [Klemencic 2000]
- (2-aminobenzoyl)-FFFA + H2O -> (2-aminobenzoyl)-FFF + L-Ala; Homo sapiens [Klemencic 2000]
- (2-aminobenzoyl)-FFFP + H2O -> (2-aminobenzoyl)-FFF + Pro; Homo sapiens [Klemencic 2000]
- (2-aminobenzoyl)-FFFR + H2O -> (2-aminobenzoyl)-FFF + L-Arg; Homo sapiens [Klemencic 2000]
- (2-aminobenzoyl)-FFFR-NH2 + H2O -> (2-aminobenzoyl)-FFF + Arg-amide; Homo sapiens [Klemencic 2000]
- (2-aminobenzoyl)-FFFW + H2O -> (2-aminobenzoyl)-FFF + L-Trp; Homo sapiens [Klemencic 2000]
- (2-aminobenzoyl)-FFGW + H2O -> (2-aminobenzoyl)-FFG + L-Trp; Homo sapiens [Klemencic 2000]
- (2-aminobenzoyl)-FFRW + H2O -> (2-aminobenzoyl)-FFR + L-Trp; Homo sapiens [Klemencic 2000]
- (2-aminobenzoyl)-FFRW-NH2 + H2O -> (2-aminobenzoyl)-FFR + L-Trp-amide; Homo sapiens [Klemencic 2000]
- (2-aminobenzoyl)-FRFW-NH2 + H2O -> (2-aminobenzoyl)-FR + Phe-Trp-amide; Homo sapiens [Klemencic 2000]
- 2-aminobenzoyl-Ala-Arg-4-nitrophenylalanine + H2O -> 2-aminobenzoyl-Ala-Arg + 4-nitrophenylalanine (kcat/Km is 20/mM * s); Homo sapiens [Devanathan 2005]
- 2-aminobenzoyl-Arg-Arg-(2,3-diaminopropionyl)-(2,4-dinitrophenyl)-Pro + H2O -> ?; Homo sapiens [Klemencic 2000]
- 2-aminobenzoyl-Arg-Arg-4-nitrophenylalanine + H2O -> 2-aminobenzoyl-Arg-Arg + 4-nitrophenylalanine (kcat/Km is 5.2/mM * s); Homo sapiens [Devanathan 2005]
- 2-aminobenzoyl-Asn-Arg-4-nitrophenylalanine + H2O -> 2-aminobenzoyl-Asn-Arg + 4-nitrophenylalanine (kcat/Km is 17/mM * s); Homo sapiens [Devanathan 2005]
- 2-aminobenzoyl-Asp-Arg-4-nitrophenylalanine + H2O -> 2-aminobenzoyl-Asp-Arg + 4-nitrophenylalanine (kcat/Km is 16/mM * s); Homo sapiens [Devanathan 2005]
- 2-aminobenzoyl-Cys-Arg-4-nitrophenylalanine + H2O -> 2-aminobenzoyl-Cys-Arg + 4-nitrophenylalanine (kcat/Km is 11/mM * s); Homo sapiens [Devanathan 2005]
- 2-aminobenzoyl-Gln-Arg-4-nitrophenylalanine + H2O -> 2-aminobenzoyl-Gln-Arg + 4-nitrophenylalanine (kcat/Km is 43/mM * s); Homo sapiens [Devanathan 2005]
- 2-aminobenzoyl-Glu-Arg-4-nitrophenylalanine + H2O -> 2-aminobenzoyl-Glu-Arg + 4-nitrophenylalanine (kcat/Km is 27/mM * s); Homo sapiens [Devanathan 2005]
- 2-aminobenzoyl-Gly-Arg-4-nitrophenylalanine + H2O -> 2-aminobenzoyl-Gly-Arg + 4-nitrophenylalanine (kcat/Km is 4.4/mM * s); Homo sapiens [Devanathan 2005]
- 2-aminobenzoyl-His-Arg-4-nitrophenylalanine + H2O -> 2-aminobenzoyl-His-Arg + 4-nitrophenylalanine (kcat/Km is 4.7/mM * s); Homo sapiens [Devanathan 2005]
- 2-aminobenzoyl-Ile-Arg-4-nitrophenylalanine + H2O -> 2-aminobenzoyl-Ile-Arg + 4-nitrophenylalanine (kcat/Km is 2.7/mM * s); Homo sapiens [Devanathan 2005]
- 2-aminobenzoyl-Leu-Arg-(2,3-diaminopropionyl)-(2,4-dinitrophenyl)-Pro + H2O -> ?; Homo sapiens [Klemencic 2000]
- 2-aminobenzoyl-Leu-Arg-4-nitrophenylalanine + H2O -> 2-aminobenzoyl-Leu-Arg + 4-nitrophenylalanine (kcat/Km is 153/mM * s); Homo sapiens [Devanathan 2005]
- 2-aminobenzoyl-Lys-Arg-4-nitrophenylalanine + H2O -> 2-aminobenzoyl-Lys-Arg + 4-nitrophenylalanine (kcat/Km is 5.7/mM * s); Homo sapiens [Devanathan 2005]
- 2-aminobenzoyl-Met-Arg-4-nitrophenylalanine + H2O -> 2-aminobenzoyl-Met-Arg + 4-nitrophenylalanine (kcat/Km is 28/mM * s); Homo sapiens [Devanathan 2005]
- 2-aminobenzoyl-Phe-Ala-4-nitrophenylalanine + H2O -> 2-aminobenzoyl-Phe-Ala + 4-nitrophenylalanine (kcat/Km is 51/mM * s); Homo sapiens [Devanathan 2005]
- 2-aminobenzoyl-Phe-Arg-(2,3-diaminopropionyl)-(2,4-dinitrophenyl)-Pro + H2O -> ?; Homo sapiens [Klemencic 2000]
- 2-aminobenzoyl-Phe-Arg-4-nitrophenylalanine + H2O -> 2-aminobenzoyl-Phe-Arg + 4-nitrophenylalanine (kcat/Km is 100/mM * s); Homo sapiens [Devanathan 2005]
- 2-aminobenzoyl-Phe-Arg-Ala + H2O -> 2-aminobenzoyl-Phe-Arg + Ala (kcat/Km is 10/mM * s); Homo sapiens [Devanathan 2005]
- 2-aminobenzoyl-Phe-Arg-Arg + H2O -> 2-aminobenzoyl-Phe-Arg + Arg (kcat/Km is 1.7/mM * s); Homo sapiens [Devanathan 2005]
- 2-aminobenzoyl-Phe-Arg-Asn + H2O -> 2-aminobenzoyl-Phe-Arg + Asn (kcat/Km is 5.9/mM * s); Homo sapiens [Devanathan 2005]
- 2-aminobenzoyl-Phe-Arg-Asp + H2O -> 2-aminobenzoyl-Phe-Arg + Asp (kcat/Km is 8.9/mM * s); Homo sapiens [Devanathan 2005]
- 2-aminobenzoyl-Phe-Arg-Cys + H2O -> 2-aminobenzoyl-Phe-Arg + Cys (kcat/Km is 73/mM * s); Homo sapiens [Devanathan 2005]
- 2-aminobenzoyl-Phe-Arg-Gln + H2O -> 2-aminobenzoyl-Phe-Arg + Gln (kcat/Km is 4.9/mM * s); Homo sapiens [Devanathan 2005]
- 2-aminobenzoyl-Phe-Arg-Glu + H2O -> 2-aminobenzoyl-Phe-Arg + Glu (kcat/Km is 7.7/mM * s); Homo sapiens [Devanathan 2005]
- 2-aminobenzoyl-Phe-Arg-Gly + H2O -> 2-aminobenzoyl-Phe-Arg + Gly (kcat/Km is 14/mM * s); Homo sapiens [Devanathan 2005]
- 2-aminobenzoyl-Phe-Arg-His + H2O -> 2-aminobenzoyl-Phe-Arg + His (kcat/Km is 5.4/mM * s); Homo sapiens [Devanathan 2005]
- 2-aminobenzoyl-Phe-Arg-Ile + H2O -> 2-aminobenzoyl-Phe-Arg + Ile (kcat/Km is 3.4/mM * s); Homo sapiens [Devanathan 2005]
- 2-aminobenzoyl-Phe-Arg-Leu + H2O -> 2-aminobenzoyl-Phe-Arg + Leu (kcat/Km is 7.1/mM * s); Homo sapiens [Devanathan 2005]
- 2-aminobenzoyl-Phe-Arg-Lys + H2O -> 2-aminobenzoyl-Phe-Arg + Lys (kcat/Km is 5.3/mM * s); Homo sapiens [Devanathan 2005]
- 2-aminobenzoyl-Phe-Arg-Met + H2O -> 2-aminobenzoyl-Phe-Arg + Met (kcat/Km is 9.3/mM * s); Homo sapiens [Devanathan 2005]
- 2-aminobenzoyl-Phe-Arg-Phe + H2O -> 2-aminobenzoyl-Phe-Arg + Phe (kcat/Km is 15/mM * s); Homo sapiens [Devanathan 2005]
- 2-aminobenzoyl-Phe-Arg-Ser + H2O -> 2-aminobenzoyl-Phe-Arg + Ser (kcat/Km is 48/mM * s); Homo sapiens [Devanathan 2005]
- 2-aminobenzoyl-Phe-Arg-Thr + H2O -> 2-aminobenzoyl-Phe-Arg + Thr (kcat/Km is 5.8/mM * s); Homo sapiens [Devanathan 2005]
- 2-aminobenzoyl-Phe-Arg-Trp + H2O -> 2-aminobenzoyl-Phe-Arg + Trp (kcat/Km is 8.6/mM * s); Homo sapiens [Devanathan 2005]
- 2-aminobenzoyl-Phe-Arg-Tyr + H2O -> 2-aminobenzoyl-Phe-Arg + Tyr (kcat/Km is 8.8/mM * s); Homo sapiens [Devanathan 2005]
- 2-aminobenzoyl-Phe-Arg-Val + H2O -> 2-aminobenzoyl-Phe-Arg + Val (kcat/Km is 5.9/mM * s); Homo sapiens [Devanathan 2005]
- 2-aminobenzoyl-Phe-Asn-4-nitrophenylalanine + H2O -> 2-aminobenzoyl-Phe-Asn + 4-nitrophenylalanine (kcat/Km is 13/mM * s); Homo sapiens [Devanathan 2005]
- 2-aminobenzoyl-Phe-Asp-4-nitrophenylalanine + H2O -> 2-aminobenzoyl-Phe-Asp + 4-nitrophenylalanine (kcat/Km is 12/mM * s); Homo sapiens [Devanathan 2005]
- 2-aminobenzoyl-Phe-Cys-4-nitrophenylalanine + H2O -> 2-aminobenzoyl-Phe-Cys + 4-nitrophenylalanine (kcat/Km is 17/mM * s); Homo sapiens [Devanathan 2005]
- 2-aminobenzoyl-Phe-Gln-4-nitrophenylalanine + H2O -> 2-aminobenzoyl-Phe-Gln + 4-nitrophenylalanine (kcat/Km is 73/mM * s); Homo sapiens [Devanathan 2005]
- 2-aminobenzoyl-Phe-Glu-4-nitrophenylalanine + H2O -> 2-aminobenzoyl-Phe-Glu + 4-nitrophenylalanine (kcat/Km is 62/mM * s); Homo sapiens [Devanathan 2005]
- 2-aminobenzoyl-Phe-Gly-4-nitrophenylalanine + H2O -> 2-aminobenzoyl-Phe-Gly + 4-nitrophenylalanine (kcat/Km is 45/mM * s); Homo sapiens [Devanathan 2005]
- 2-aminobenzoyl-Phe-His-4-nitrophenylalanine + H2O -> 2-aminobenzoyl-Phe-His + 4-nitrophenylalanine (kcat/Km is 3.5/mM * s); Homo sapiens [Devanathan 2005]
- 2-aminobenzoyl-Phe-Ile-4-nitrophenylalanine + H2O -> 2-aminobenzoyl-Phe-Ile + 4-nitrophenylalanine (kcat/Km is 4.3/mM * s); Homo sapiens [Devanathan 2005]
- 2-aminobenzoyl-Phe-Leu-4-nitrophenylalanine + H2O -> 2-aminobenzoyl-Phe-Leu + 4-nitrophenylalanine (kcat/Km is 2.0/mM * s); Homo sapiens [Devanathan 2005]
- 2-aminobenzoyl-Phe-Lys-4-nitrophenylalanine + H2O -> 2-aminobenzoyl-Phe-Lys + 4-nitrophenylalanine (kcat/Km is 79/mM * s); Homo sapiens [Devanathan 2005]
- 2-aminobenzoyl-Phe-Met-4-nitrophenylalanine + H2O -> 2-aminobenzoyl-Phe-Met + 4-nitrophenylalanine (kcat/Km is 181/mM * s); Homo sapiens [Devanathan 2005]
- 2-aminobenzoyl-Phe-Phe-4-nitrophenylalanine + H2O -> 2-aminobenzoyl-Phe-Phe + 4-nitrophenylalanine (kcat/Km is 108/mM * s); Homo sapiens [Devanathan 2005]
- 2-aminobenzoyl-Phe-Ser-4-nitrophenylalanine + H2O -> 2-aminobenzoyl-Phe-Ser + 4-nitrophenylalanine (kcat/Km is 32/mM * s); Homo sapiens [Devanathan 2005]
- 2-aminobenzoyl-Phe-Thr-4-nitrophenylalanine + H2O -> 2-aminobenzoyl-Phe-Thr + 4-nitrophenylalanine (kcat/Km is 68/mM * s); Homo sapiens [Devanathan 2005]
- 2-aminobenzoyl-Phe-Trp-4-nitrophenylalanine + H2O -> 2-aminobenzoyl-Phe-Trp + 4-nitrophenylalanine (kcat/Km is 1.3/mM * s); Homo sapiens [Devanathan 2005]
- 2-aminobenzoyl-Phe-Tyr-4-nitrophenylalanine + H2O -> 2-aminobenzoyl-Phe-Tyr + 4-nitrophenylalanine (kcat/Km is 58/mM * s); Homo sapiens [Devanathan 2005]
- 2-aminobenzoyl-Phe-Val-4-nitrophenylalanine + H2O -> 2-aminobenzoyl-Phe-Val + 4-nitrophenylalanine (kcat/Km is 4.8/mM * s); Homo sapiens [Devanathan 2005]
- 2-aminobenzoyl-Pro-Arg-4-nitrophenylalanine + H2O -> 2-aminobenzoyl-Pro-Arg + 4-nitrophenylalanine (kcat/Km is 0.2/mM * s); Homo sapiens [Devanathan 2005]
- 2-aminobenzoyl-Ser-Arg-4-nitrophenylalanine + H2O -> 2-aminobenzoyl-Ser-Arg + 4-nitrophenylalanine (kcat/Km is 8.2/mM * s); Homo sapiens [Devanathan 2005]
- 2-aminobenzoyl-Thr-Arg-4-nitrophenylalanine + H2O -> 2-aminobenzoyl-Thr-Arg + 4-nitrophenylalanine (kcat/Km is 8.7/mM * s); Homo sapiens [Devanathan 2005]
- 2-aminobenzoyl-Trp-Arg-4-nitrophenylalanine + H2O -> 2-aminobenzoyl-Trp-Arg + 4-nitrophenylalanine (kcat/Km is 12/mM * s); Homo sapiens [Devanathan 2005]
- 2-aminobenzoyl-Tyr-Arg-4-nitrophenylalanine + H2O -> 2-aminobenzoyl-Tyr-Arg + 4-nitrophenylalanine (kcat/Km is 400/mM * s); Homo sapiens [Devanathan 2005]
- 2-aminobenzoyl-Val-Arg-4-nitrophenylalanine + H2O -> 2-aminobenzoyl-Val-Arg + 4-nitrophenylalanine (kcat/Km is 31/mM * s); Homo sapiens [Devanathan 2005]
- 3-aminobenzoyl-FR-(2,3-diaminopropionyl)-(2,4-dinitrophenyl)-P + H2O -> 3-aminobenzoyl-FR + (2,3-diaminopropionyl)-(2,4-dinitrophenyl)-P; Homo sapiens [Klemencic 2000]
- 3-aminobenzoyl-LR-(2,3-diaminopropionyl)-(2,4-dinitrophenyl)-P + H2O -> 3-aminobenzoyl-LR + (2,3-diaminopropionyl)-(2,4-dinitrophenyl)-P; Homo sapiens [Klemencic 2000]
- 3-aminobenzoyl-RR-(2,3-diaminopropionyl)-(2,4-dinitrophenyl)-P + H2O -> 3-aminobenzoyl-RR + (2,3-diaminopropionyl)-(2,4-dinitrophenyl)-P; Homo sapiens [Klemencic 2000]
- 7-methoxycoumarin-4-ylacetyl-RPPGFSAFK-N-epsilon-2,4-dinitrophenol + H2O -> ? (fluorescence cathepsin X/A-selective substrate); Homo sapiens [Staudt 2010]
- Abz-Phe-Glu-Lys(Dnp)-OH + H2O -> ?; Homo sapiens [Jevnikar 2009]
- AKYNQLMRIEEELGEEARFAGHNFRNPSVL + H2O -> ? (a model peptide derived from rat gamma-enolase carboxyl terminal, overview); Homo sapiens [Obermajer 2009c]
- Ala-Ala-Phe-7-amido-4-methylcoumarin + H2O -> Ala-Ala-Phe + 7-amino-4-methylcoumarin (61% of the activity with benzyloxycarbonyl-Phe-Arg-7-amido-4-methylcoumarin); Patiria pectinifera [Bak 2013]
- alpha-enolase + H2O -> ? (cathepsin X cleaves the C-terminal dipeptide); Homo sapiens [Obermajer 2009c]
- benzyloxycarbonyl-Arg-Arg-7-amido-4-methylcoumarin + H2O -> benzyloxycarbonyl-Arg-Arg + 7-amino-4-methylcoumarin (34% of the activity with benzyloxycarbonyl-Phe-Arg-7-amido-4-methylcoumarin); Patiria pectinifera [Bak 2013]
- benzyloxycarbonyl-FR-4-methylcoumaryl-7-amide + H2O -> benzyloxycarbonyl-FR + 7-amino-4-methylcoumarin; Homo sapiens [Klemencic 2000]
- benzyloxycarbonyl-Leu-Leu-Glu-7-amido-4-methylcoumarin + H2O -> benzyloxycarbonyl-Leu-Leu-Glu + 7-amino-4-methylcoumarin (54% of the activity with benzyloxycarbonyl-Phe-Arg-7-amido-4-methylcoumarin); Patiria pectinifera [Bak 2013]
- benzyloxycarbonyl-Phe-Arg-4-methylcoumarin-7-amide + H2O -> benzyloxycarbonyl-Phe-Arg + 7-amino-4-methylcoumarin; Mus musculus [Vasiljeva 2006]
- benzyloxycarbonyl-Phe-Arg-7-amido-4-methylcoumarin + H2O -> benzyloxycarbonyl-Phe-Arg + 7-amino-4-methylcoumarin; Patiria pectinifera, Fasciola gigantica [Bak 2013, Chantree 2012]
- benzyloxycarbonyl-RR-4-methylcoumaryl-7-amide + H2O -> benzyloxycarbonyl-RR + 7-amino-4-methylcoumarin; Homo sapiens [Klemencic 2000]
- benzyloxycarbonyl-Val-Val-Arg-7-amido-4-methylcoumarin + H2O -> benzyloxycarbonyl-Val-Val-Arg + 7-amino-4-methylcoumarin (12% of the activity with benzyloxycarbonyl-Phe-Arg-7-amido-4-methylcoumarin); Patiria pectinifera [Bak 2013]
- biotinyl-KKQ20KK + H2O -> ? (product: within the lysosome, the major endoprotease, cathepsin L, carries out an initial attack within the polyglutamine repeat, which generates new C termini, facilitating the actions of the carboxypeptidase cathepsin Z. Extracts containing both cathespin L and Z show multiple cleavages within the polyglutamine sequence of biotinyl-KKQ20KK, generating a variety of fragments, including biotinyl-KKQ4,biotinyl-KKQ8, Q12KK, andQ16KK); Mus musculus [Bhutani 2012]
- bradykinin + H2O -> Arg-Pro-Pro-Gly-Phe-Ser-Pro-Phe + Arg (i.e. Arg-Pro-Pro-Gly-Phe-Ser-Pro-Phe-Arg, a mainly B2 receptor; product: an exclusive B1 receptor); Homo sapiens [Naegler 2010]
- CXCL-12 + H2O -> ? (chemokine CXCL-12 is a highly potent chemoattractant for HSC secreted by osteoblasts. The exo-peptidase cathepsin X gradually cleaves fifteen amino acids until proline P74 is present at the P2 position); Homo sapiens [Staudt 2010]
- gamma-enolase + H2O -> ? (cathepsin X cleaves the C-terminal dipeptide); Homo sapiens [Obermajer 2009c]
- Glucagon + H2O -> ?; Bos taurus [Afroz 1976]
- Hemoglobin + H2O -> ?; Bos taurus [Otto 1975]
- Hippuryl-L-Arg + H2O -> Hippuric acid + L-Arg; Homo sapiens [Edge 1998]
- hippuryl-L-glutamic acid + H2O -> hippuric acid + L-Glu; Homo sapiens [Edge 1998]
- KAKFAGRNPRNPLAK + H2O -> ? (a model peptide derived from human alpha-enolase carboxyl terminal, overview); Homo sapiens [Obermajer 2009c]
- kallidin + H2O -> Lys-Arg-Pro-Pro-Gly-Phe-Ser-Pro-Phe + Arg (i.e. Lys-Arg-Pro-Pro-Gly-Phe-Ser-Pro-Phe-Arg, a mainly B2 receptor; product: an exclusive B1 receptor); Homo sapiens [Naegler 2010]
- lymphocyte function associated antigen-1 + H2O -> ? (cathepsin X cleaves the amino acid residues S769, E768 and A767 from the C-terminal of LFA-1); Homo sapiens [Jevnikar 2009]
- ortho-aminobenzoyl-Arg-Arg-(2,3-diaminopropionyl)-(2,4-dinitrophenyl)-Pro + H2O -> ?; Homo sapiens [Klemencic 2000]
- ortho-aminobenzoyl-Lys-Arg-(2,3-diaminopropionyl)-(2,4-dinitrophenyl)-Pro + H2O -> ?; Homo sapiens [Klemencic 2000]
- ortho-aminobenzoyl-Phe-Arg-(2,3-diaminopropionyl)-(2,4-dinitrophenyl)-Pro + H2O -> ?; Homo sapiens [Klemencic 2000]
- Z-Arg-Arg-7-amido-4-methylcoumarin + H2O -> ?; Paralichthys olivaceus [Ahn 2008]
- Z-Phe-Arg-7-amido-4-methylcoumarin + H2O -> ?; Paralichthys olivaceus [Ahn 2008]

References:
[Edge 1998] Edge, M.; Forder, C.; Hennam, J.; Lee, I.; Tonge, D.; Hardern, I.; Fitton, J.; Eckersley, K.; East, S.; Shufflebotham, A.; Blakey, D.; Slater, A. Engineered human carboxypeptidase B enzymes that hydrolyse hippuryl-L-glutamic acid: reversed-polarity mutants (1998), Protein Eng., 11, 1229-1234.
[Afroz 1976] Afroz, H.; Otto, K.; Mueller, R.; Fuhge, P. On the specificity of bovine spleen cathepsin B2 (1976), Biochim. Biophys. Acta, 452, 503-509.
[Ninjoor 1974] Ninjoor, V.; Taylor, S.L.; Tappel, A.L. Purification and characterization of rat liver lysosomal cathepsin B2 (1974), Biochim. Biophys. Acta, 370, 308-321.
[De Lumen 1973] De Lumen, B.O.; Tappel, A.L. Histone hydrolase activity of rat liver lysosomal cathepsin B2 (1973), Biochim. Biophys. Acta, 293, 217-225.
[Distelmaier 1972] Distelmaier, P.; Huebner, H.; Otto, K. Cathepsins B1 and B2 in various organs of the rat (1972), Enzymologia, 42, 363-375.
[Otto 1975] Otto, K.; Riesenkönig, H. Improved purification of cathepsin B1 and cathepsin B2 (1975), Biochim. Biophys. Acta, 379, 462-475.
[Klemencic 2000] Klemencic, I.; Carmona, A.K.; Cezari, M.H.; Juliano, M.A.; Juliano, L.; Guncar, G.; Turk, D.; Krizaj, I.; Turk, V.; Turk, B. Biochemical characterization of human cathepsin X revealed that the enzyme is an exopeptidase, acting as carboxymonopeptidase or carboxydipeptidase (2000), Eur. J. Biochem., 267, 5404-5412.
[Guncar 2000] Guncar, G.; Klemencic, I.; Turk, B.; Turk, V.; Karaoglanovic-Carmona, A.; Juliano, L.; Turk, D. Crystal structure of cathepsin X: a flip-flop of the ring of His23 allows carboxy-monopeptidase and carboxy-dipeptidase activity of the protease (2000), Structure Fold. Des., 8, 305-313.
[Devanathan 2005] Devanathan, G.; Turnbull, J.L.; Ziomek, E.; Purisima, E.O.; Menard, R.; Sulea, T. Carboxy-monopeptidase substrate specificity of human cathepsin X (2005), Biochem. Biophys. Res. Commun., 329, 445-452.
[Kos 2005] Kos, J.; Sekirnik, A.; Premzl, A.; Zavasnik Bergant, V.; Langerholc, T.; Turk, B.; Werle, B.; Golouh, R.; Repnik, U.; Jeras, M.; Turk, V. Carboxypeptidases cathepsins X and B display distinct protein profile in human cells and tissues (2005), Exp. Cell Res., 306, 103-113.
[Obermajer 2006] Obermajer, N.; Premzl, A.; Zavasnik Bergant, T.; Turk, B.; Kos, J. Carboxypeptidase cathepsin X mediates beta(2)-integrin-dependent adhesion of differentiated U-937 cells (2006), Exp. Cell Res., 312, 2515-2527.
[Nไgler 2006] Nไgler, D.K.; Lechner, A.M.; Oettl, A.; Kozaczynska, K.; Scheuber, H.P.; Gippner-Steppert, C.; Bogner, V.; Biberthaler, P.; Jochum, M. An enzyme-linked immunosorbent assay for human cathepsin X, a potential new inflammatory marker (2006), J. Immunol. Methods, 308, 241-250.
[Krueger 2005] Krueger, S.; Kalinski, T.; Hundertmark, T.; Wex, T.; Kuster, D.; Peitz, U.; Ebert, M.; Nagler, D.K.; Kellner, U.; Malfertheiner, P.; Naumann, M.; Rocken, C.; Roessner, A. Up-regulation of cathepsin X in Helicobacter pylori gastritis and gastric cancer (2005), J. Pathol., 207, 32-42.
[Vasiljeva 2006] Vasiljeva, O.; Papazoglou, A.; Krueger, A.; Brodoefel, H.; Korovin, M.; Deussing, J.; Augustin, N.; Nielsen, B.S.; Almholt, K.; Bogyo, M.; Peters, C.; Reinheckel, T. Tumor cell-derived and macrophage-derived cathepsin B promotes progression and lung metastasis of mammary cancer (2006), Cancer Res., 66, 5242-5250.
[Cooke 2008] Cooke, G.S.; Campbell, S.J.; Bennett, S.; Lienhardt, C.; McAdam, K.P.; Sow, O.; Gustafson, P.; Mwangulu, F.; van Helden, P.; Fine, P.; Hoal, E.G.; Hill, A.V. Mapping of a novel susceptibility locus suggests a role for MC3R and CTSZ in human tuberculosis (2008), Am. J. Respir. Crit. Care Med., 178, 203-207.
[Nyfeler 2007] Nyfeler, B.; Hauri, H.P. Visualization of protein interactions inside the secretory pathway (2007), Biochem. Soc. Trans., 35, 970-973.
[Bettegowda 2008] Bettegowda, A.; Patel, O.V.; Lee, K.B.; Park, K.E.; Salem, M.; Yao, J.; Ireland, J.J.; Smith, G.W. Identification of novel bovine cumulus cell molecular markers predictive of oocyte competence: functional and diagnostic implications (2008), Biol. Reprod., 79, 301-309.
[Kao 2008] Kao, C.M.; Huang, F.L. Cloning and expression of carp cathepsin Z: Possible involvement in yolk metabolism (2008), Comp. Biochem. Physiol. B, 149, 541-551.
[Wendt 2007] Wendt, W.; Zhu, X.R.; Luebbert, H.; Stichel, C.C. Differential expression of cathepsin X in aging and pathological central nervous system of mice (2007), Exp. Neurol., 204, 525-540.
[Obermajer 2008] Obermajer, N.; Repnik, U.; Jevnikar, Z.; Turk, B.; Kreft, M.; Kos, J. Cysteine protease cathepsin X modulates immune response via activation of beta2 integrins (2008), Immunology, 124, 76-88.
[Lechner 2006] Lechner, A.M.; Assfalg-Machleidt, I.; Zahler, S.; Stoeckelhuber, M.; Machleidt, W.; Jochum, M.; Naegler, D.K. RGD-dependent binding of procathepsin X to integrin alphavbeta3 mediates cell-adhesive properties (2006), J. Biol. Chem., 281, 39588-39597.
[Nyfeler 2006] Nyfeler, B.; Zhang, B.; Ginsburg, D.; Kaufman, R.J.; Hauri, H.P. Cargo selectivity of the ERGIC-53/MCFD2 transport receptor complex (2006), Traffic, 7, 1473-1481.
[Ahn 2008] Ahn, S.J.; Kim, N.Y.; Jeon, S.J.; Sung, J.H.; Je, J.E.; Seo, J.S.; Kim, M.S.; Kim, J.K.; Chung, J.K.; Lee, H.H. Molecular cloning, tissue distribution and enzymatic characterization of cathepsin X from olive flounder (Paralichthys olivaceus) (2008), Comp. Biochem. Physiol. B, 151, 203-212.
[Krueger 2009] Krueger, S.; Kuester, D.; Bernhardt, A.; Wex, T.; Roessner, A. Regulation of cathepsin X overexpression in H. pylori-infected gastric epithelial cells and macrophages (2009), J. Pathol., 217, 581-588.
[Leichsenring 2008] Leichsenring, A.; Baecker, I.; Wendt, W.; Andriske, M.; Schmitz, B.; Stichel, C.C.; Luebbert, H. Differential expression of cathepsin S and X in the spinal cord of a rat neuropathic pain model (2008), BMC Neurosci., 9, 80.
[Kos 2009] Kos, J.; Jevnikar, Z.; Obermajer, N. The role of cathepsin X in cell signaling (2009), Cell Adh. Migr., 3, 164-166.
[Obermajer 2009a] Obermajer, N.; Jevnikar, Z.; Doljak, B.; Sadaghiani, A.M.; Bogyo, M.; Kos, J. Cathepsin X-mediated beta2 integrin activation results in nanotube outgrowth (2009), Cell. Mol. Life Sci., 66, 1126-1134.
[Obermajer 2009b] Obermajer, N.; Magister, S.; Kopitar, A.N.; Tepes, B.; Ihan, A.; Kos, J. Cathepsin X prevents an effective immune response against Helicobacter pylori infection (2009), Eur. J. Cell Biol., 88, 461-471.
[Jevnikar 2009] Jevnikar, Z.; Obermajer, N.; Pecar-Fonovi?, U.; Karaoglanovic-Carmona, A.; Kos, J. Cathepsin X cleaves the beta2 cytoplasmic tail of LFA-1 inducing the intermediate affinity form of LFA-1 and alpha-actinin-1 binding (2009), Eur. J. Immunol., 39, 3217-3227.
[Staudt 2010] Staudt, N.D.; Aicher, W.K.; Kalbacher, H.; Stevanovic, S.; Carmona, A.K.; Bogyo, M.; Klein, G. Cathepsin X is secreted by human osteoblasts, digests CXCL-12 and impairs adhesion of hematopoietic stem and progenitor cells to osteoblasts (2010), Haematologica, 95, 1452-1460.
[Naegler 2010] Naegler, D.K.; Kraus, S.; Feierler, J.; Mentele, R.; Lottspeich, F.; Jochum, M.; Faussner, A. A cysteine-type carboxypeptidase, cathepsin X, generates peptide receptor agonists (2010), Int. Immunopharmacol., 10, 134-139.
[Obermajer 2009c] Obermajer, N.; Doljak, B.; Jamnik, P.; Fonovic, U.P.; Kos, J. Cathepsin X cleaves the C-terminal dipeptide of alpha- and gamma-enolase and impairs survival and neuritogenesis of neuronal cells (2009), Int. J. Biochem. Cell Biol., 41, 1685-1696.
[Sevenich 2010] Sevenich, L.; Schurigt, U.; Sachse, K.; Gajda, M.; Werner, F.; Mueller, S.; Vasiljeva, O.; Schwinde, A.; Klemm, N.; Deussing, J.; Peters, C.; Reinheckel, T. Synergistic antitumor effects of combined cathepsin B and cathepsin Z deficiencies on breast cancer progression and metastasis in mice (2010), Proc. Natl. Acad. Sci. USA, 107, 2497-2502.
[Bak 2013] Bak, H.J.; Kim, M.S.; Kim, N.Y.; Go, H.J.; Han, J.W.; In Jo, H.; Ahn, S.J.; Park, N.G.; Chung, J.K.; Lee, H.H. Molecular cloning, expression, and enzymatic analysis of cathepsin X from starfish (Asterina pectinifera) (2013), Appl. Biochem. Biotechnol., 169, 847-861.
[Chantree 2012] Chantree, P.; Wanichanon, C.; Phatsara, M.; Meemon, K.; Sobhon, P. Characterization and expression of cathepsin B2 in Fasciola gigantica (2012), Exp. Parasitol., 132, 249-256.
[Bhutani 2012] Bhutani, N.; Piccirillo, R.; Hourez, R.; Venkatraman, P.; Goldberg, A.L. Cathepsins L and Z are critical in degrading polyglutamine-containing proteins within lysosomes (2012), J. Biol. Chem., 287, 17471-17482.
[Pislar 2014] Pislar, A.H.; Zidar, N.; Kikelj, D.; Kos, J. Cathepsin X promotes 6-hydroxydopamine-induced apoptosis of PC12 and SH-SY5Y cells (2014), Neuropharmacology, 82, 121-131.
[Zhao 2016] Zhao, C.F.; Herrington, D.M. The function of cathepsins B, D, and X in atherosclerosis (2016), Am. J. Cardiovasc. Dis., 6, 163-170 .
[Mitrovic 2017] Mitrovic, A.; Pecar Fonovic, U.; Kos, J. Cysteine cathepsins B and X promote epithelial-mesenchymal transition of tumor cells (2017), Eur. J. Cell Biol., 96, 622-631 .
[Pislar 2017] Pislar, A.; Bozic, B.; Zidar, N.; Kos, J. Inhibition of cathepsin X reduces the strength of microglial-mediated neuroinflammation (2017), Neuropharmacology, 114, 88-100 .
[Pecar Fonovic 2015] Pecar Fonovic, U.; Kos, J. Cathepsin X cleaves profilin 1 C-terminal Tyr139 and influences clathrin-mediated endocytosis (2015), PLoS ONE, 10, e0137217 .